1-methylfluorene
Homo sapiens, Comparative Toxicogenomics Database, MeSH C053036

1-methylfluorene results in decreased expression of mRNA:
- CXCL8 (PMID 23724284)
